XMP biosynthesis via salvage pathway in Porphyromonas gingivalis (strain ATCC BAA-308 / W83)

Class: Purine metabolism

Sub-pathway: XMP from xanthine
Step 1 of 1: Xanthine phosphoribosyltransferase, gene xpt (PG_2147), UniProt Q7MT44, EC 2.4.2.22
  XMP + diphosphate = xanthine + 5-phospho-alpha-D-ribose 1-diphosphate [RHEA:10800]
  Location: Cytoplasm
  Function: Converts the preformed base xanthine, a product of nucleic acid breakdown, to xanthosine 5'-monophosphate (XMP), so it can be reused for RNA or DNA synthesis.
  Evidence for the pathway: by sequence model
